# Dlg4 (discs large MAGUK scaffold protein 4)

Organism: Mus musculus
Source: PhosphoSitePlus regulatory sites

Modified sites with a known effect (2):
- S73 phosphorylation: ITLERGNsGLGFSIA | domain PDZ | process: neural plasticity | PMID 37155709
- K558 ubiquitylation: LLSEFPDkFGSCVPH | domain Guanylate_kin | function: molecular association, regulation | process: neural plasticity; cytoskeletal reorganization | protein binding: GKAP1 (induced); AKAP1 (induced); SPAAR (induced) | note: K63-polyUb regulates these interactions, regulate postsynaptic scaffolding and synapse organization | PMID 28973854

Protein type: Adaptor/scaffold
UniProt: Q62108
